# Cystathionine beta-lyase metC (metC, b3008, UniProt P06721); also called CBL, Beta-cystathionase, Cysteine lyase

Organism: Escherichia coli K-12 MG1655
EC: 4.4.1.13, 4.4.1.28
Location: Cytoplasm
General function: Involved in pyridoxal phosphate binding
Specific function: L-cystathionine + H(2)O = L-homocysteine + NH(3) + pyruvate

## Metabolites
2-Aminoacrylic acid; 2-aminoprop-2-enoate; Ammonia; Ammonium; Cystathionine; Homocysteine; Hydrogen ion; Hydrogen sulfide; L-Cystathionine; L-Cysteine; L-Cystine; L-Homocysteine; Pyruvic acid; Selenocystathionine; Selenohomocysteine; Water

## Gene Ontology
Component: cell part; cytoplasm; intracellular part
Function: binding; carbon-sulfur lyase activity; catalytic activity; cofactor binding; cystathionine beta-lyase activity; lyase activity; pyridoxal phosphate binding
Process: cellular amino acid and derivative metabolic process; cellular amino acid metabolic process; cellular metabolic process; metabolic process

## References
PMID 3513164, PMID 9278503, PMID 8831789, PMID 16738553, PMID 3307782